Lujan-Fryns syndrome
KEGG disease H00889
Also called: X-linked mental retardation with Marfanoid habitus
Category: Congenital malformation

Lujan-Fryns syndrome (LFS) is an X-linked mental retardation (XLMR) syndrome, caused by mutations in the MED12 gene. LFS is characterized by tall stature with asthenic habitus, macrocephaly, a tall narrow face, maxillary hypoplasia, a high narrow palate, a small or receding chin, long hands with hyperextensible digits, hypernasal speech, hypotonia, mild-to-moderate mental retardation, behavioral aberrations and dysgenesis of the corpus callosum.

[Genes]
* MED12 (mediator complex subunit 12)

[Pathways]
* Thyroid hormone signaling pathway (hsa04919)

[Classification]
* Human diseases in ICD-11 classification > 20 Developmental anomalies > Multiple developmental anomalies or syndromes > LD2F  Syndromes with multiple structural anomalies, without predominant body system involvement

[Comment]
* A recurrent mutation (c.2881C->T, p.R961W) in exon 21 of MED12 gene has been found in the family with FGS. A separate sequence alteration (c.3020A->G, p.N1007S) in exon 22 of the MED12 gene has been found in the family with LFS.

[Cross-references]
* ICD-11: LD2F.1Y
* MeSH: C537724
* OMIM: 309520

[References]
* Schwartz CE et al. The original Lujan syndrome family has a novel missense mutation (p.N1007S) in the MED12 gene. J Med Genet 44:472-7 (2007) doi:10.1136/jmg.2006.048637
* Lyons MJ. MED12-Related Disorders GeneReviews (1993)
